Mutation-inactivated KCND3 to transport of potassium
KEGG network element N00975, Homo sapiens
Type: Variant

[Definition]
K+ // KCND3* // K+(extracellular)

[Steps]
Step 1: The mutant KCND3* fails to convert or move K+ (Potassium cation) to K+(extracellular) (Potassium cation).

[Variants]
* 3752v1 (KCND3*)  KCND3 mutation

[Metabolites]
* Potassium cation (C00238)
* Potassium cation (C00238)

[Genes]
* KCND3; potassium voltage-gated channel subfamily D member 3 (GeneID 3752)

[Network maps]
* Spinocerebellar ataxia (nt06462)

[Pathways]
* Spinocerebellar ataxia (hsa05017)

[Diseases]
* Spinocerebellar ataxia (SCA) (H00063)

[References]
* Hsiao CT et al. Novel SCA19/22-associated KCND3 mutations disrupt human KV 4.3 protein biosynthesis and channel gating. Hum Mutat 40:2088-2107 (2019) doi:10.1002/humu.23865
* Duarri A et al. Spinocerebellar ataxia type 19/22 mutations alter heterocomplex Kv4.3 channel function and gating in a dominant manner. Cell Mol Life Sci 72:3387-99 (2015) doi:10.1007/s00018-015-1894-2
